Source: MetaCyc pathway diagram

Processes:
1. quercetin + UDP-α-D-galactose <=> UDP + quercetin 3-galactoside + H+
   catalysed by: flavonol 3-O-β-D-galactosyltransferase (inhibited by 2-(3-benzoylphenyl)-3,5,7-trihydroxychromen-4-one)
2. quercetin 3-galactoside + UDP-α-D-glucose => quercetin 3-O-β-D-glucosylgalactoside + UDP
   catalysed by: flavonol 3-O-β-D-galactoside-2"-O-glucosyltransferase (inhibited by Cu2+, Zn2+)

This is the pathway quercetin diglycoside biosynthesis (pollen-specific)

Identifier: PWY-7192
